Operon: pntAB
Species: Escherichia coli K-12 MG1655
Database: RegulonDB 14.5
Location: 1674972-1677903, reverse strand
Promoter sequences: the transcription start is the capital letter

Genes in order:
1. pntA (b1603): pyridine nucleotide transhydrogenase subunit α
2. pntB (b1602): pyridine nucleotide transhydrogenase subunit β

Transcription units:
- pntA, pntB; repressed by Nac. Weak evidence, PMID 36685725.
- pntA, pntB, from promoter pntAp (sigma70), start -72 from pntA, sequence attttcagtacgttatagggcgtttgttactaatttattttaacggagtaacatttagctCgtacatgagcagcttgtgtg. Weak evidence, PMID 3525165, 27488847.
